Organism: Homo sapiens
Source: DIANA-TarBase

Experimentally supported targets (22):
ACAD8 CDK5RAP1 COA3 CYLD DNAJB4 EIF3A FAM91A1 INSIG1 MAPK1 MARCKS NARS1 OAS3 PIM2 PKN2 PPP2R3C RP11-407N17.3 RRP15 SH3BP2 TXNIP VNN1 ZKSCAN2 ZNRF3

microRNA: hsa-miR-454-5p
